TRNA-queuosine biosynthesis in Escherichia coli (strain UTI89 / UPEC)

Class: tRNA modification

Member: S-adenosylmethionine:tRNA ribosyltransferase-isomerase, gene queA (UTI89_C0427), UniProt Q1RFD6, EC 2.4.99.17
  7-aminomethyl-7-carbaguanosine(34) in tRNA + S-adenosyl-L-methionine = epoxyqueuosine(34) in tRNA + adenine + L-methionine + 2 H(+) [RHEA:32155]
  Location: Cytoplasm
  Evidence for the pathway: by sequence model
Member: NADPH-dependent 7-cyano-7-deazaguanine reductase, gene queF (UTI89_C3164), UniProt Q1R7P8, EC 1.7.1.13
  7-aminomethyl-7-carbaguanine + 2 NADP(+) = 7-cyano-7-carbaguanine + 2 NADPH + 3 H(+) [RHEA:13409]
  Location: Cytoplasm
  Function: Catalyzes the NADPH-dependent reduction of 7-cyano-7-deazaguanine (preQ0) to 7-aminomethyl-7-deazaguanine (preQ1).
  Evidence for the pathway: by sequence model
Member: Queuine tRNA-ribosyltransferase, gene tgt (UTI89_C0428), UniProt Q1RFD5, EC 2.4.2.29
  7-aminomethyl-7-carbaguanine + guanosine(34) in tRNA = 7-aminomethyl-7-carbaguanosine(34) in tRNA + guanine [RHEA:24104]
  Cofactors: Zn(2+)
  Function: Catalyzes the base-exchange of a guanine (G) residue with the queuine precursor 7-aminomethyl-7-deazaguanine (PreQ1) at position 34 (anticodon wobble position) in tRNAs with GU(N) anticodons (tRNA-Asp, -Asn, -His and -Tyr). Catalysis occurs through a double-displacement mechanism. The nucleophile active site attacks the C1' of nucleotide 34 to detach the guanine base from the RNA, forming a covalent enzyme-RNA intermediate. The proton acceptor active site deprotonates the incoming PreQ1, allowing a nucleophilic attack on the C1' of the ribose to form the product. After dissociation, two additional enzymatic reactions on the tRNA convert PreQ1 to queuine (Q), resulting in the hypermodified nucleoside queuosine (7-(((4,5-cis-dihydroxy-2-cyclopenten-1-yl)amino)methyl)-7-deazaguanosine).
  Evidence for the pathway: by sequence model
